# 1-Naphthol <=> 1,4-Dihydroxynaphthalene
KEGG reaction R07018

## Equation
1-Naphthol <=> 1,4-Dihydroxynaphthalene

## Compounds
* 1-Naphthol (C11714, C10H8O)
* 1,4-Dihydroxynaphthalene (C14785, C10H8O2)

## Substrate-product pairs
* 1-Naphthol / 1,4-Dihydroxynaphthalene (RC00046)

## Pathways
* Metabolism of xenobiotics by cytochrome P450 (map00980)

## Comment
* unclear reaction
